EC 2.7.7.49: RNA-directed DNA polymerase (BRENDA) (part 7 of 10)
Reaction: a 2'-deoxyribonucleoside 5'-triphosphate + DNAn = diphosphate + DNAn+1

Protein in Avian myeloblastosis virus: AMV [Bebenek 1993]; studied in [Verma 1977, Temin 1974, Verma 1974, Leis 1974, Scolnick 1974, Aoyama 1991, Kato 1984, Verma 1981, Kutateladze 1986, Wright 1985, Liu 1987, Dyatkina 1987, Okada 1987, Warwick-Koochaki 1984, Akbal 2008, Tzertzinis 2008]; BAI [Kacian 1974]; wild-type and 3'-azido-3'-deoxythymidine resistant strain D67N/K70R/T215Y/K219Q [Kerr 1997]
Natural substrates and products in Avian myeloblastosis virus: deoxynucleoside triphosphate + DNAn -> diphosphate + DNAn+1 [Verma 1977]; deoxynucleoside triphosphate + DNAn -> diphosphate + DNAn+1 (the alpha enzyme form is more active in the single-strand cDNA-directed synthesis of double-stranded cDNA-directed synthesis of double-stranded DNA than the other 2 enzyme forms) [Kato 1984]; deoxynucleoside triphosphate + DNAn -> diphosphate + DNAn+1 (enzyme plays a central role during the life cycle of a retrovirus. Temperature-sensitive mutants with a lesion in the reverse transcriptase are unable to establish infections) [Verma 1981]
Substrates and products in Avian myeloblastosis virus: deoxynucleoside triphosphate + DNAn -> diphosphate + DNAn+1 [Bebenek 1993, Scolnick 1974, Aoyama 1991, Kutateladze 1986, Wright 1985, Liu 1987, Dyatkina 1987, Okada 1987, Kerr 1997, Akbal 2008]; deoxynucleoside triphosphate + DNAn -> diphosphate + DNAn+1 (enzyme requires a 3'-OH group on a primer and carrying out synthesis from the 5' to the 3' end of the molecule, that is by addition of nucleoside monophosphates at the 3'-OH end of the primer. Poly(rA) is almost totally inactive as a template until a primer, either poly(dT) or oligo(dT) is added) [Temin 1974]; deoxynucleoside triphosphate + DNAn -> diphosphate + DNAn+1 (efficiency of natural and synthetic templates) [Verma 1974]; deoxynucleoside triphosphate + DNAn the polymerase requires a primer strand with free 3'-hydroxyl group and a template strand to direct DNA synthesis; products: diphosphate + DNAn+1 [Leis 1974]; deoxynucleoside triphosphate + DNAn the enzyme accepts a variety of natural RNA templates, but shows a preference for oncogenic virus RNA. RNA from other oncogenic viruses is as efficient as AMV RNA. Homopolymeric duplexes are exceptionally good templates, stimulating synthesis 100fold greater than natural RNA or DNA. The enzyme requires a primer; products: diphosphate + DNAn+1 [Kacian 1974]; deoxynucleoside triphosphate + DNAn the enzyme accepts a variety of natural RNA templates, but shows a preference for oncogenic virus RNA. RNA from other oncogenic viruses is as efficient as AMV RNA. Homopolymeric duplexes are exceptionally good templates, stimulating synthesis 100fold greater than natural RNA or DNA. The enzyme requires a primer; products: BAI diphosphate + DNAn+1 [Kacian 1974]; deoxynucleoside triphosphate + DNAn -> diphosphate + DNAn+1 (the enzyme exhibits both synthetic and degradative activity, DNA polymerase and RNAse H) [Verma 1981]; deoxynucleoside triphosphate + DNAn -> diphosphate + DNAn+1 (affinity of the enzyme for (U)n and a series of (U)n analogs) [Warwick-Koochaki 1984]
Metals and ions in Avian myeloblastosis virus: Mg2+ (optimal concentration is 6 mM with poly(A)-oligo(dT), poly(C)-oligo(dG) or poly(dC)-oligo(dG) as template-primer) [Verma 1977]; Mn2+ (optimal concentration is 1.0 mM with poly(A)-oligo(dT) as template-primer and 0.1 mM with poly(C)-oligo(dG) or poly(dC)-oligo(dG) as template-primer) [Verma 1977]; K+ (100 mM KCl, 2fold stimulation) [Temin 1974]; Mg2+ (optimal Mg2+ concentration is 10 mM, reaction with AMV RNA) [Temin 1974]; Mn2+ (Mg2+ can partially be replaced by 1 mM Mn2+) [Temin 1974]; K+ 5 mM, stimulates rate of DNA synthesis by 20% [Leis 1974]; Mg2+ requires Mg2+ for activity with DNA or AMV RMA. Optimal activity at 10 mM [Leis 1974]; Mn2+ can partially replace Mg2+ [Leis 1974]; K+ monovalent cations are not required, but afforded a severalfold stimulation, optimal concentration is 100 mM [Kacian 1974]; Mg2+ absolute requirement for a divalent cation, optimal concentration: 5-9 mM [Kacian 1974]; Mn2+ absolute requirement for a divalent cation, optimal concentration: 0.8 mM [Kacian 1974]
Activators (+) in Avian myeloblastosis virus: dithiothreitol sulfhydryl reagents required for optimal activity: dithiothreitol or 2-mercaptoethanol [Leis 1974]; Stimulatory protein (increases the rate and yield of DNA synthesis in reactions containing viral RNA and purified viral polymerase) [Scolnick 1974]; sulfhydryl reducing agent is required for maximal activity, optimal concentration is 100 mM [Kacian 1974]
Inhibitors (-) in Avian myeloblastosis virus: KCl 80 mM, 50% inhibition [Leis 1974]; naldixic acid (noncompetitive with respect to TTP and polyriboadenylic acid. Inhibitory effect is higher with polyriboadenylic acid than with polyribocytidylic acid as a synthetic substrate) [Aoyama 1991]; 3'-hydroxymethyl 2'-dATP (highly specific inhibitor) [Kutateladze 1986]; 3'-hydroxymethyl 2'-dCTP (highly specific inhibitor) [Kutateladze 1986]; 3'-hydroxymethyl 2'-dGTP (highly specific inhibitor) [Kutateladze 1986]; 3'-hydroxymethyl 2'-dUTP (highly specific inhibitor) [Kutateladze 1986]; 5-benzyl-6-aminouracil (competitive with template-primer) [Wright 1985]; 2',5'-Oligoadenylate (mixed type inhibition, not strictly competitive with dTTP. Inhibition is most dramatic in the absence of sulfhydryl reagents and is reduced when either dithiothreitol or 2-mercaptoethanol are included in the reaction. Partial protection at 0.1 mM dithiothreitol, significant protection at 1 mM or above) [Liu 1987]; 2',3'-dideoxy-2',3'-dehydrothymidine 5'-triphosphate (terminates synthesis of DNA) [Dyatkina 1987]; Streptonigrin (acts on the enzyme molecule in an enzyme-template primer complex by a series of reactions including oxidation-reduction) [Okada 1987]
Subunits in Avian myeloblastosis virus: two polypeptides are detected by SDS-PAGE: 70000 Da and 110000 Da [Temin 1974]; two polypeptide chains are detected by SDS-PAGE: 69000 Da and 110000 Da [Kacian 1974]
Molecular weight in Avian myeloblastosis virus: 170000 Da (gel filtration) [Verma 1977]; the enzyme exists in two forms with different sizes: 65000 Da and 105000 Da [Temin 1974]; 170000 Da [Verma 1981]
pH optimum in Avian myeloblastosis virus: 8.2 (reaction with AMV RNA) [Temin 1974]
Stability in Avian myeloblastosis virus: the enzyme can be recovered after pressure dialysis [Verma 1977]; presence of 0.2 M ammonium sulfate helps to stabilize the enzyme [Leis 1974]; rapid inactivation by repeated freezing and thawing [Kacian 1974]
Storage in Avian myeloblastosis virus: -20°C, less than 10% loss of activity after 5 weeks [Temin 1974]; -20°C, 50% glycerol, 2 mM dithioerythritol, less than 20% loss of activity after 2 months [Leis 1974]; -20°C, 50% v/v glycerol, purified enzyme retains activity for about 6 months, enzyme also retains activity when stored frozen at -70°C [Kacian 1974]
Purification in Avian myeloblastosis virus: improved purification of the 3 enzyme forms: alpha, alpha,beta and beta2 [Kato 1984]
Application in Avian myeloblastosis virus: synthesis (reverse transcriptase is commonly used to synthesize DNA complementary to a variety of RNA templates, synthesis of cDNA. Reverse transcriptase can utilize single-stranded DNA or RNA-DNA hybrid as template to synthesize double-stranded DNA. The reverse transcriptase, unlike the bacterial DNA polymerase, lacks the 3'-5' and 5'-3' exonuclease and can thus be efficiently used for end labeling or gap filling) [Verma 1981]
Names used in Avian myeloblastosis virus: reverse transcriptase [Akbal 2008]; reverse transcriptase (multifunctional enzyme but mainly used as RNA-directed DNA polymerase) [Tzertzinis 2008]; RNA-dependent DNA polymerase [Tzertzinis 2008]
KM (mM) in Avian myeloblastosis virus: Km-value for deoxynucleoside triphosphates is 0.01-0.03 mM [Leis 1974]
Specific activity (µmol/min/mg) in Avian myeloblastosis virus: 0.000104 above [Leis 1974]; additional information [Kacian 1974]
Temperature Stability [°C] in Avian myeloblastosis virus: 48 at high glycerol concehntrations, 2.5 min, 50% loss of activity [Leis 1974]
pH Optimum in Avian myeloblastosis virus: 8.2 [Leis 1974]; 7.8 8.5 [Kacian 1974]
pH Range in Avian myeloblastosis virus: 7.2 9.8 about 50% of maximal activity at pH 7.2 and pH 9.8 [Leis 1974]; 7.5 8.5 activity falls off rapidly below pH 7.5 and much less rapidly above pH 8.5 [Kacian 1974]
Organism in Avian myeloblastosis virus: BAI strain [Kacian 1974]

Protein in Simian immunodeficiency virus: studied in [Bebenek 1993, Kraus 1990, Biesinger 2008, Lenzi 2015]; TYO-7, isolated from an African monkey [Luke 1990]
Substrates and products in Simian immunodeficiency virus: deoxynucleoside triphosphate + DNAn -> diphosphate + DNAn+1 [Bebenek 1993, Biesinger 2008]; deoxynucleoside triphosphate + DNAn -> diphosphate + DNAn+1 (the enzyme prefers the template-primer poly(rA)*oligo(dT) over poly(rC)*oligo(dG). With poly(rCm)*oligo(dG) only marginal activity is detected, and no activity is measured with poly(dA)*oligo(dT)) [Luke 1990]; dATP + DNAn -> diphosphate + DNAn+1 [Kraus 1990]; dCTP + DNAn -> diphosphate + DNAn+1 [Kraus 1990]; deoxynucleoside triphosphate + DNAn -> diphosphate + DNAn+1 (the enzyme shows both RNA-dependent and DNA-dependent DNA synthesis activity and an associated RNAse H activity) [Kraus 1990]; dGTP + DNAn -> diphosphate + DNAn+1 [Kraus 1990]; dTTP + poly(rA)/(dT)18 -> ? [Kraus 1990]
Metals and ions in Simian immunodeficiency virus: K+ (optimal activity at 50 mM KCl with poly(rA)*oligo(dT) and 10-100 mM KCl for poly(rC)*oligo(dG)) [Luke 1990]; Mg2+ (highest activity is obtained at 5 mM Mg2+ with poly(rA)*oligo(dI) and at about 15 mM Mg2+ with poly(rC)*oligo(dG) and at 15 mM Mg2+ with poly(rC)*oligo(dG)) [Luke 1990]; Mn2+ (almost no activity is detected in the presence of Mn2+) [Luke 1990]
Inhibitors (-) in Simian immunodeficiency virus: Dextran sulfate (IC50: 0.0044 mg/ml) [Luke 1990]; heparin (IC50: 0.0740 mg/ml) [Luke 1990]; NF 345 (IC50: 7 mg/ml) [Luke 1990]; NF 346 (IC50: 5 mg/ml) [Luke 1990]; suramin (IC50: 4 mg/ml) [Luke 1990]; ddATP (competitive with respect to dATP, noncompetitive with respect to dCTP, dGTP and dTTP) [Kraus 1990]
KM in Simian immunodeficiency virus: 0.0028 mM for dTTP (pH 7.6, 37°C) [Kraus 1990]; 0.003 mM for dATP (pH 7.6, 37°C) [Kraus 1990]; 0.0047 mM for dCTP (pH 7.6, 37°C) [Kraus 1990]; 0.0055 mM for dGTP (pH 7.6, 37°C) [Kraus 1990]; presteady-state kinetic analysis of reverse transcriptases from lentiviruses coding and noncoding for encoded accessory protein Vpx. At all three sites of the template tested, the two reverse transcriptases of the Vpx noncoding viruses (HIV-1) display higher kpol values than the reverse transcriptases of the Vpx coding HIV-2 and African green monkey SIV, whereas there is no significant difference in the Kd values of these two groups of reverse transcriptases. When employing viral RNA templates that induce reverse transcriptases pausing by their secondary structures, the HIV-1 reverse transcriptases show more efficient DNA synthesis through pause sites than the HIV-2/SIV reverse transcriptases [Lenzi 2015]
Specific activity in Simian immunodeficiency virus: 0.135 µmol/min/mg (incorporation of dTMP with poly(RA)*oligo(dT) as template-primer) [Luke 1990]; 0.067 µmol/min/mg [Kraus 1990]
Variants in Simian immunodeficiency virus: F227L (mutant shows 2 to 3fold increase in infectivity) [Biesinger 2008]; G211S (mutant shows 2 to 3fold increase in infectivity) [Biesinger 2008]; I148V (mutant shows 2 to 3fold increase in infectivity) [Biesinger 2008]; I257M (mutant shows 2 to 3fold increase in infectivity) [Biesinger 2008]; K412E (mutant demonstrates a 12fold increase in infectivity compared to the parental virus SIVmneCl8 indicating a role for mutations in the connection domain of reverse transcriptase in influencing viral infectivity and replication) [Biesinger 2008]; R173K (mutant shows 2 to 3fold increase in infectivity) [Biesinger 2008]; T288A (mutant shows 2 to 3fold increase in infectivity) [Biesinger 2008]; V108I (mutant shows 2 to 3fold increase in infectivity) [Biesinger 2008]
Subunits in Simian immunodeficiency virus: dimer (1 * 50000 + 1 * 64000, both subunits exhibit enzymatic activity, the 64000 Da subunit shows the predominant activity, SDS-PAGE) [Luke 1990]
Molecular weight in Simian immunodeficiency virus: 50000 Da (1 * 50000 + 1 * 64000, both subunits exhibit enzymatic activity, the 64000 Da subunit shows the predominant activity, SDS-PAGE) [Luke 1990]; 64000 Da (1 * 50000 + 1 * 64000, both subunits exhibit enzymatic activity, the 64000 Da subunit shows the predominant activity, SDS-PAGE) [Luke 1990]; 120000-130000 Da (glycerol gradient centrifugation) [Luke 1990]
pH optimum in Simian immunodeficiency virus: 8 (reaction with poly(rA)*oligo(dT)) [Luke 1990]; 8-9.5 (reaction with poly(rC)*oligo(dG)) [Luke 1990]; 8-8.2 [Kraus 1990]
pH range in Simian immunodeficiency virus: 7-8.8 (pH 7.0: about 40% of maximal activity, pH 8.8: about 75% of maximal activity) [Kraus 1990]
Thermal stability in Simian immunodeficiency virus: 30 °C (activity with poly(rC)*oligo(dG) is stable for up to 20 min) [Luke 1990]; 37 °C (10 min, activity with poly(rA)*oligo(dT) is stable) [Luke 1990]; 45 °C (25 min, poly(rA)*poligo(dT)-dependent activity is completely destroyed, 20% of the poly(rC)*oligo(dG)-dependent activity is preserved) [Luke 1990]
Storage in Simian immunodeficiency virus: 4°C, after 2 d the enzyme loses 20% of the poly(rA)*oligo(dT) activity, no activity loss is observed with poly(rC)*oligo(dG) activity [Luke 1990]; -70°C, stable for at least 6 months [Kraus 1990]
Purification in Simian immunodeficiency virus: partial [Luke 1990]
Names used in Simian immunodeficiency virus: reverse transcriptase [Biesinger 2008]

Protein in Rauscher murine leukemia virus: R-MLV [Baltimore 1970]; studied in [Temin 1974, Ono 1988, Ono 1986]
Substrates and products in Rauscher murine leukemia virus: deoxynucleoside triphosphate + DNAn -> diphosphate + DNAn+1 [Baltimore 1970, Ono 1988, Ono 1986]; dATP + DNAn -> diphosphate + DNAn+1 [Temin 1974]; deoxynucleoside triphosphate + DNAn -> diphosphate + DNAn+1 (enzyme requires a 3'-OH group on a primer and carrying out synthesis from the 5' to the 3' end of the molecule, that is by addition of nucleoside monophosphates at the 3'-OH end of the primer. Poly(rA) is almost totally inactive as a template until a primer, either poly(dT) or oligo(dT) is added) [Temin 1974]; dTTP + poly(rA)/(dT)18 -> ? [Temin 1974, Ono 1986]
Metals and ions in Rauscher murine leukemia virus: Mg2+ (required) [Baltimore 1970]; Mn2+ (can partially substitute for Mg2+) [Baltimore 1970]; NaCl (weak stimulation) [Baltimore 1970]; K+ (5 mM, 50% stimulation of activity with poly(dA-dT)) [Temin 1974]; Mg2+ (Km: 2.5 mM, reaction with poly(dA-dT)) [Temin 1974]; Mn2+ [Temin 1974]
Activators (+) in Rauscher murine leukemia virus: dithiothreitol (strong stimulation) [Baltimore 1970]
Inhibitors (-) in Rauscher murine leukemia virus: dATP (replacement of dATP by ATP completely prevents synthesis) [Baltimore 1970]; NEM (2 mM, 82% loss of activity) [Temin 1974]; p-mercuribenzoate (0.02 mM, 96% loss of activity) [Temin 1974]; 2',3'-Didehydro-2',3'-dideoxycytidine 5'-triphosphate [Ono 1988]; 2',3'-didehydro-2',3'-dideoxythymidine 5'-triphosphate (strong but nonspecific inhibitor) [Ono 1988]; 3'-Azido-2',3'-dideoxythymidine 5'-diphosphate [Ono 1988]; 3'-Azido-2',3'-dideoxythymidine 5'-triphosphate (most potent and selective inhibitor) [Ono 1988]; 2',3'-dideoxythymidine 5'-triphosphate (Mn2+ is requisite for the compound to exhibit inhibition, competitive with dTTP) [Ono 1986]; 2'-deoxyxylofuranosylthymidine 5'-triphosphate (Mn2+ is requisite for the compound to exhibit inhibition, competitive with dTTP) [Ono 1986]; 3'-Azido-2',3'-dideoxythymidine 5'-triphosphate (Mn2+ is requisite for the compound to exhibit inhibition, competitive with dTTP) [Ono 1986]
Ki in Rauscher murine leukemia virus: 0.042 mM for 3'-Azido-2',3'-dideoxythymidine 5'-triphosphate [Ono 1988]; 0.0018 mM for 3'-Azido-2',3'-dideoxythymidine 5'-triphosphate (pH 8.5, 37°C) [Ono 1986]; 0.0093 mM for 2',3'-dideoxythymidine 5'-triphosphate (pH 8.5, 37°C) [Ono 1986]; 0.0163 mM for 2'-deoxyxylofuranosylthymidine 5'-triphosphate (pH 8.5, 37°C) [Ono 1986]
KM in Rauscher murine leukemia virus: 0.015 mM for dATP (reaction with poly(dA-dT)) [Temin 1974]; 0.026 mM for dTTP (reaction with poly(dA-dT)) [Temin 1974]; 0.03 mM for dTTP (pH 8.5, 37°C) [Ono 1986]
Molecular weight in Rauscher murine leukemia virus: 70000 Da (gel filtration) [Temin 1974]; 90000 Da (velocity centrifugation in a glycerol gradient containing 0.05 M KCl) [Temin 1974]
pH optimum in Rauscher murine leukemia virus: 8.3 [Baltimore 1970]
Storage in Rauscher murine leukemia virus: -10°C, 50-70% loss of activity after 1 month [Temin 1974]

Protein in Thermus aquaticus: studied in [Vichier-Guerre 2006, Vichier-Guerre 2010]
Natural substrates and products in Thermus aquaticus: 2'-deoxyribonucleoside triphosphate + DNAn -> diphosphate + DNAn+1 (enzyme mutant N483Q/S486Q/T539N/Y545Q/D547T/P548Q/A570Q/D578Q/A597T/W604R/S612N/V730L/R736Q/S739N/M747R) [Vichier-Guerre 2010]
Substrates and products in Thermus aquaticus: dATP + DNAn -> diphosphate + DNAn+1 (enzyme mutant N483Q/S486Q/T539N/Y545Q/D547T/P548Q/A570Q/D578Q/A597T/W604R/S612N/V730L/R736Q/S739N/M747R) [Vichier-Guerre 2010]; dCTP + DNAn -> diphosphate + DNAn+1 (enzyme mutant N483Q/S486Q/T539N/Y545Q/D547T/P548Q/A570Q/D578Q/A597T/W604R/S612N/V730L/R736Q/S739N/M747R) [Vichier-Guerre 2010]; dTTP + DNAn -> diphosphate + DNAn+1 (enzyme mutant N483Q/S486Q/T539N/Y545Q/D547T/P548Q/A570Q/D578Q/A597T/W604R/S612N/V730L/R736Q/S739N/M747R) [Vichier-Guerre 2010]; the mutant enzyme shows single nucleotide additions with dCTP, dATP and dTTP, but not with dGTP as it results in addition of two successive base incorporations on the chosen template 2 hybridised to the DNA primer 1, thereby invalidating the single-turnover kinetic model, Michaelis-Menten mechanism, overview [Vichier-Guerre 2010]
Metals and ions in Thermus aquaticus: Mg2+ (required) [Vichier-Guerre 2010]
KM in Thermus aquaticus: kinetic constants for DNA-dependent and RNA-dependent DNA polymerization Michaelis-Menten mechanism and kinetic model of the mutant enzyme, overview [Vichier-Guerre 2010]; 0.099 mM for dATP (pH 9.0, 37°C, recombinant mutant enzyme N483Q/S486Q/T539N/Y545Q/D547T/P548Q/A570Q/D578Q/A597T/W604R/S612N/V730L/R736Q/S739N/M747R) [Vichier-Guerre 2010]; 0.167 mM for dCTP (pH 9.0, 37°C, recombinant mutant enzyme N483Q/S486Q/T539N/Y545Q/D547T/P548Q/A570Q/D578Q/A597T/W604R/S612N/V730L/R736Q/S739N/M747R) [Vichier-Guerre 2010]; 0.379 mM for dTTP (pH 9.0, 37°C, recombinant mutant enzyme N483Q/S486Q/T539N/Y545Q/D547T/P548Q/A570Q/D578Q/A597T/W604R/S612N/V730L/R736Q/S739N/M747R) [Vichier-Guerre 2010]
kcat in Thermus aquaticus: 0.25 s-1 for dATP (pH 9.0, 37°C, recombinant mutant enzyme, N483Q/S486Q/T539N/Y545Q/D547T/P548Q/A570Q/D578Q/A597T/W604R/S612N/V730L/R736Q/S739N/M747R) [Vichier-Guerre 2010]; 0.67 s-1 for dTTP (pH 9.0, 37°C, recombinant mutant enzyme, N483Q/S486Q/T539N/Y545Q/D547T/P548Q/A570Q/D578Q/A597T/W604R/S612N/V730L/R736Q/S739N/M747R) [Vichier-Guerre 2010]; 0.83 s-1 for dCTP (pH 9.0, 37°C, recombinant mutant enzyme, N483Q/S486Q/T539N/Y545Q/D547T/P548Q/A570Q/D578Q/A597T/W604R/S612N/V730L/R736Q/S739N/M747R) [Vichier-Guerre 2010]
kcat/KM in Thermus aquaticus: 1.8 mM-1 s-1 for dTTP (pH 9.0, 37°C, recombinant mutant enzyme N483Q/S486Q/T539N/Y545Q/D547T/P548Q/A570Q/D578Q/A597T/W604R/S612N/V730L/R736Q/S739N/M747R) [Vichier-Guerre 2010]; 2.5 mM-1 s-1 for dATP (pH 9.0, 37°C, recombinant mutant enzyme N483Q/S486Q/T539N/Y545Q/D547T/P548Q/A570Q/D578Q/A597T/W604R/S612N/V730L/R736Q/S739N/M747R) [Vichier-Guerre 2010]; 4.9 mM-1 s-1 for dCTP (pH 9.0, 37°C, recombinant mutant enzyme N483Q/S486Q/T539N/Y545Q/D547T/P548Q/A570Q/D578Q/A597T/W604R/S612N/V730L/R736Q/S739N/M747R) [Vichier-Guerre 2010]
Variants in Thermus aquaticus: A608T/E520G/W827R (substitution rates per base for RNA-dependent DNA is similar or lower than that of avian myeloblastosis virus reverse transcriptase. Rate constants kcat of about two orders of magnitude larger than those of the Stoffel fragment) [Vichier-Guerre 2006]; M747K/E742K (substitution rates per base for RNA-dependent DNA is similar to that of avian myeloblastosis virus reverse transcriptase) [Vichier-Guerre 2006]; M761T/D547G/I584V (fidelity which is about 10-times higher than that of avian myeloblastosis virus reverse transcriptase. Almost tenfold improved catalytic efficiency as measured by the kcat/Km ratio when compared with the Stoffel fragment) [Vichier-Guerre 2006]; directed polymerase-evolution experiment yields variants endowed with RNA-dependent DNA polymerization. To further estimate the fidelity during reverse transcription, the variants A608T/E520G/W827R, M747K/E742K, and M761T/D547G/I584V are used to copy a part of messenger RNA(mRNA) into complementary DNA (cDNA) prior to subcloning for sequencing of reverse transcription products. The sequences showsd that selected variants can polymerize more than 300 nucleotides and are not limited to the addition of single nucleotides at the 3 end of DNA primers. The substitution rates per base for RNA-dependent DNA polymerization of the most active variants, A608T/E520G/W827R and M747K/E742K are similar or lower than that of avian myeloblastosis virus reverse transcriptase, which is used as a standard. The most abundant variant and M761T/D547G/I584V has a fidelity which is about 10-times higher than that of avian myeloblastosis virus reverse transcriptase [Vichier-Guerre 2006]; N483Q/S486Q/T539N/Y545Q/D547T/P548Q/A570Q/D578Q/A597T/W604R/S612N/V730L/R736Q/S739N/M747R (selection of a polymerase with 15 mutations, mostly located at the template binding interface, by directed evolution of Thermus aquaticus DNA polymerase I, the mutant enzyme is a single variant of the Stoffel fragment of Taq DNA polymerase I, the enzyme shows broad template specificity and is a thermostable DNA-dependent and RNA-dependent DNA-polymerase, see also EC 2.7.7.7) [Vichier-Guerre 2010]
Subunits in Thermus aquaticus: x * 62879, mutant DNA polymerase I, sequence calculation, x * 62865, mutant DNA polymerase I, mass spectrometry [Vichier-Guerre 2010]
Molecular weight in Thermus aquaticus: 62865 Da (x * 62879, mutant DNA polymerase I, sequence calculation, x * 62865, mutant DNA polymerase I, mass spectrometry) [Vichier-Guerre 2010]; 62879 Da (x * 62879, mutant DNA polymerase I, sequence calculation, x * 62865, mutant DNA polymerase I, mass spectrometry) [Vichier-Guerre 2010]
pH optimum in Thermus aquaticus: 9 (assay at) [Vichier-Guerre 2010]
Temperature optimum in Thermus aquaticus: 37 °C (assay at) [Vichier-Guerre 2010]
Cloning in Thermus aquaticus: expression of A608T/E520G/W827R, M747K/E742K, and M761T/D547G/I584V in Escherichia coli [Vichier-Guerre 2006]; expression of mutant DNA polymerase I in Escherichia coli strain BL21 AI cytoplasm [Vichier-Guerre 2010]
Purification in Thermus aquaticus: recombinant mutant DNA polymerase I from Escherichia coli strain BL21 AI cytoplasm by metal ion and heparin affinity chromatography [Vichier-Guerre 2010]
Names used in Thermus aquaticus: DNA polymerase I [Vichier-Guerre 2010]

Protein in mouse mammary tumor virus: BR6 milk-transmitted strain [Taube 1998]; studied in [Verma 1981]
Natural substrates and products in mouse mammary tumor virus: deoxynucleoside triphosphate + DNAn -> diphosphate + DNAn+1 (enzyme plays a central role during the life cycle of a retrovirus. Temperature-sensitive mutants with a lesion in the reverse transcriptase are unable to establish infections) [Verma 1981]
Substrates and products in mouse mammary tumor virus: deoxynucleoside triphosphate + DNAn -> diphosphate + DNAn+1 [Taube 1998]; dGTP + DNAn -> diphosphate + DNAn+1 [Taube 1998]; dTTP + poly(rA)/(dT)18 -> ? [Taube 1998]; deoxynucleoside triphosphate + DNAn -> diphosphate + DNAn+1 (the enzyme exhibits both synthetic and degradative activity, DNA polymerase and RNAse H) [Verma 1981]
Metals and ions in mouse mammary tumor virus: Mg2+ (marked preference for Mg2+ over Mn2+) [Taube 1998]
Inhibitors (-) in mouse mammary tumor virus: 1,10-phenanthroline [Taube 1998]; 2',3'-dideoxyguanosine triphosphate [Taube 1998]; 2',3'-dideoxythymidine 5'-triphosphate [Taube 1998]; 3'-Azido-2',3'-dideoxythymidine 5'-triphosphate [Taube 1998]; KCl (IC50: 40-50 mM) [Taube 1998]; NaCl (IC50: 40-50 mM) [Taube 1998]
Ki in mouse mammary tumor virus: 0.0085 mM for 3'-Azido-2',3'-dideoxythymidine 5'-triphosphate (pH 7.5, 37°C) [Taube 1998]; 0.034 mM for 2',3'-dideoxythymidine 5'-triphosphate (pH 7.5, 37°C) [Taube 1998]; 0.054 mM for 2',3'-dideoxyguanosine 5'-triphosphate (pH 7.5, 37°C) [Taube 1998]
IC50 in mouse mammary tumor virus: 40-50 mM for NaCl (IC50: 40-50 mM) [Taube 1998]; 40-50 mM for KCl (IC50: 40-50 mM) [Taube 1998]
KM in mouse mammary tumor virus: Km-value for poly(rA)n*oligo(dT)12-18 is 0.004 mg/ml, Km-value for poly(rC)n*oligo(dG)12-18 is 0.0036 mg/ml, measured at pH 7.5 and 37°C [Taube 1998]; 0.0034 mM for dGTP (pH 7.5, 37°C) [Taube 1998]; 0.0045 mM for dTTP (pH 7.5, 37°C) [Taube 1998]
Subunits in mouse mammary tumor virus: monomer (1 * 66000) [Taube 1998]
Molecular weight in mouse mammary tumor virus: 66000 Da (glycerol gradient ultracentrifugation) [Taube 1998]; 100000 Da [Verma 1981]
pH optimum in mouse mammary tumor virus: 7.5 [Taube 1998]
pH range in mouse mammary tumor virus: 7-10 (pH 7.0: about 90% of maximal activity, pH 10.0: about 50% of maximal activity) [Taube 1998]
Cloning in mouse mammary tumor virus: construction of a plasmid that induces in bacteria the synthesis of an enzymatically active reverse transcriptase, expression of a protein with a six-histidine tag in Escherichia coli [Taube 1998]
Purification in mouse mammary tumor virus: recombinant enzyme with a six-histidine tag [Taube 1998]
Application in mouse mammary tumor virus: synthesis (reverse transcriptase is commonly used to synthesize DNA complementary to a variety of RNA templates, synthesis of cDNA. Reverse transcriptase can utilize single-stranded DNA or RNA-DNA hybrid as template to synthesize double-stranded DNA. The reverse transcriptase, unlike the bacterial DNA polymerase, lacks the 3'-5' and 5'-3' exonuclease and can thus be efficiently used for end labeling or gap filling) [Verma 1981]

References:
[Baltimore 1970] Baltimore, D. RNA-dependent DNA polymerase in virions of RNA tumour viruses (1970), Nature, 226, 1209-1211.
[Bebenek 1993] Bebenek, K.; Kunkel, T.A. The fidelity of retroviral reverse transcriptases (1993), Cold Spring Harbor Monogr. Ser., 23, 85-102.
[Verma 1977] Verma, I.M. The reverse transcriptase (1977), Biochim. Biophys. Acta, 473, 1-38.
[Temin 1974] Temin, H.M.; Mizutani, S. RNA tumor virus DNA polymerases (1974), The Enzymes, 3rd Ed. (Boyer, P. D. , ed. ), 10, 211-235.
[Verma 1974] Verma, I.M.; Baltimore, D. Purification of the RNA-directed DNA polymerase from avian myeloblastosis virus and its assay with polynucleotide templates (1974), Methods Enzymol., 29E, 125-130.
[Leis 1974] Leis, J.; Hurwitz, J. RNA-dependent DNA polymerase from avian myeloblastosis virus (1974), Methods Enzymol., 29E, 143-150.
[Scolnick 1974] Scolnick, E.M.; Parks, W.P. Identification of viral reverse-transcriptase (1974), Methods Enzymol., 29E, 130-143.
[Kacian 1974] Kacian, D.L.; Spiegelman, S. Purification and detection of reverse transcriptase in viruses and cells (1974), Methods Enzymol., 29E, 150-173.
[Aoyama 1991] Aoyama, H. Avian myeloblastosis virus reverse transcriptase inhibition by nalidixic acid (1991), Mol. Cell. Biochem., 108, 169-174.
[Taube 1998] Taube, R.; Loya, S.; Avidan, O.; Perach, M.; Hizi, A. Reverse transcriptase of mouse mammary tumour virus: expression in bacteria, purification and biochemical characterization (1998), Biochem. J., 329, 579-587.
[Kato 1984] Kato, A.; Ishihama, A.; Noda, A.; Ueda, S. Improved purification and enzymatic properties of three forms of reverse transcriptase from avian myeloblastosis virus (1984), J. Virol. Methods, 9, 325-339.
[Ono 1988] Ono, K.; Nakane, H.; Herdewijn, P.; Balzarini, J.; De Clerq, E. Inhibitory effects of various derivatives of azidothymidine triphosphate on reverse transcriptase and DNA polymerases (1988), Nucleic Acids Res., 20, 5-6.
[Luke 1990] Luke, W.; Hoefer, K.; Moosmayer, D.; Nickel, P.; Hunsmann, G.; Jentsch, K.D. Partial purification and characterization of the reverse transcriptase of the simian immunodeficiency virus TYO-7 isolated from an African green monkey (1990), Biochemistry, 29, 1764-1769.
[Verma 1981] Verma, I.M. Reverse transcriptase (1981), The Enzymes, 3rd Ed. (Boyer, P. D. , ed. ), 14, 87-103.
[Kutateladze 1986] Kutateladze, T.V.; Kritzyn, A.M.; Florentjev, V.L.; Kavsan, V.M.; Chidgeavadze, Z.G.; Beabealashvilli, R.Sh. 3-Hydroxymethyl 2-deoxynucleoside 5-triphosphates are inhibitors highly specific for reverse transcriptase (1986), FEBS Lett., 207, 205-212.
[Wright 1985] Wright, G.E.; Brown, N.C. Inhibition of RNA-directed DNA polymerase from avian myeloblastosis virus by a 5-benzyl-6-aminouracil (1985), Biochem. Biophys. Res. Commun., 126, 109-116.
[Ono 1986] Ono, K.; Ogasawara, M.; Iwata, Y.; Nakane, H.; Fujii, T.; Sawai, K.; Saneyoshi, M. Inhibition of reverse transcriptase activity by 2,3-dideoxythymidine 5-triphosphate and its derivatives modified on the 3 position (1986), Biochem. Biophys. Res. Commun., 140, 498-507.
[Liu 1987] Liu, D.K.; Owens, G.F. Inhibition of viral reverse transcriptase by 2,5-oligoadenylates (1987), Biochem. Biophys. Res. Commun., 145, 291-297.
[Dyatkina 1987] Dyatkina, N.; Minassian, S.; Kukhanova, M.; Krayevsky, A.; von Janta-Lipinsky, M.; Chidgeavadze, Z.; Beabealashvilli, R. Properties of 2,3-dideoxy-2,3-dehydrothymidine 5-triphosphate in terminating DNA synthesis catalyzed by several different DNA polymerases (1987), FEBS Lett., 219, 151-155.
[Okada 1987] Okada, H.; Inouye, Y.; Nakamura, S. Kinetic analysis of inhibition of reverse transcriptase by streptonigrin (1987), J. Antibiot., 40, 230-232.
[Warwick-Koochaki 1984] Warwick-Koochaki, P.E.; Bobst, A.M. Affinity of reverse transcriptase for some polynucleotide inhibitors (1984), Arch. Biochem. Biophys., 228, 425-430.
[Kraus 1990] Kraus, G.; Behr, E.; Baier, M.; König, H.; Kurth, R. Simian immunodeficiency virus reverse transcriptase. Purification and partial characterization (1990), Eur. J. Biochem., 192, 207-213.
[Kerr 1997] Kerr, S.G.; Anderson, K.S. Pre-steady-state kinetic characterization of wild type and 3'-azido-3'-deoxythymidine (AZT) resistant human immunodeficiency virus type 1 reverse transcriptase: implication of RNA directed DNA polymerization in the mechanism of AZT resistance (1997), Biochemistry, 36, 14064-14070.
[Vichier-Guerre 2006] Vichier-Guerre, S.; Ferris, S.; Auberger, N.; Mahiddine, K.; Jestin, J. A population of thermostable reverse transcriptases evolved from Thermus aquaticus DNA polymerase I by phage display (2006), Angew. Chem., 45, 6133-6137.
[Akbal 2008] Akbal, C.; Tuerker, P.; Ozyuerek, M.; Erkanli, G.; Simsek, F.; Tuerkeri, L. A new cause of male infertility after cisplatin exposure: the effect of cisplatin on Y chromosomes (2008), Urology, 73, 1145-1149.
[Biesinger 2008] Biesinger, T.; Yu Kimata, M.T.; Kimata, J.T. Changes in simian immunodeficiency virus reverse transcriptase alleles that appear during infection of macaques enhance infectivity and replication in CD4+ T cells (2008), Virology, 370, 184-193.
[Tzertzinis 2008] Tzertzinis, G.; Tabor, S.; Nichols, N.M. RNA-dependent DNA polymerases (2008), Curr. Protoc. Mol. Biol., 3, 3.7.
[Vichier-Guerre 2010] Vichier-Guerre, S.; Jestin, J.L. Characterisation of a DNA polymerase highly mutated along the template binding interface (2010), Mol. Biotechnol., 46, 58-62.
[Lenzi 2015] Lenzi, G.M.; Domaoal, R.A.; Kim, D.H.; Schinazi, R.F.; Kim, B. Mechanistic and kinetic differences between reverse transcriptases of Vpx coding and non-coding lentiviruses (2015), J. Biol. Chem., 290, 30078-30086.